S-(5-Hydroxy-2-furoyl)-CoA (cpd02334) in ModelSEED biochemistry

formula C26H33N7O19P3S, charge -5, mass 873.0; SMILES CC(C)(COP(=O)([O-])OP(=O)([O-])OC[C@H]1O[C@@H](n2cnc3c(N)ncnc32)[C@H](O)[C@@H]1OP(=O)([O-])[O-])[C@@H](O)C(=O)NCCC(=O)NCCSC(=O)c1ccc([O-])o1; InChIKey IDJHMFITFRNMIE-CITAKDKDSA-I

Synonyms: 3'-phosphonatoadenosine 5'-{3-[(3R)3-hydroxy-4-{[3-({2-[(5-oxidofuran-2-carbonyl)sulfanyl]ethyl}amino)-3-oxopropyl]amino}-2,2-dimethyl-4-oxobutyl] diphosphate}; 5-hydroxy-2-furoyl-CoA; [5-[(6-amino-9H-purin-9-yl)]-4-hydroxy-2-[[hydroxy-[hydroxy-[3- hydroxy-3-[2-[2-[(5-hydroxy-2-furyl)carbonylsulfanyl] ethylcarbamoyl]ethylcarbamoyl]-2,2-dimethyl-propoxy]- phosphinoyl]oxy-phosphinoyl]oxymethyl]tetrahydrofuran-3-yl] oxyphosphonic acid

KEGG C03724; MetaCyc S-5-HYDROXY-2-FUROYL-COA; ChEBI 57365

Formed in:
- H2O + 2-Furoyl-CoA + A <=> S-(5-Hydroxy-2-furoyl)-CoA + AH2 (rxn06291, EC 1.3.99.8)
- H2O + 2-Furoyl-CoA + Acceptor <=> H+ + S-(5-Hydroxy-2-furoyl)-CoA + Donor-H2 (rxn17386, EC 1.3.99.8)
- H2O + 2-Furoyl-CoA + Sulfur-Acceptors <=> 3 H+ + S-(5-Hydroxy-2-furoyl)-CoA + Donor-H2 (rxn49415)
Consumed in:
- S-(5-Hydroxy-2-furoyl)-CoA <=> 5-oxo-2-furoyl-CoA (rxn23380)
- H2O + S-(5-Hydroxy-2-furoyl)-CoA => 2-oxoglutaryl-CoA (rxn40083)